Defective ST3GAL3 causes MCT12 and EIEE15

Organism: Homo sapiens
Source: Reactome R-HSA-3656243

CMP-N-acetylneuraminate-beta-1,4-galactoside alpha-2,3-sialyltransferase (ST3GAL3) mediates the transfer of sialic acid from CMP-sialic acid to galactose-containing glycoproteins and forms the sialyl Lewis a epitope on proteins which are required for attaining and/or maintaining higher cognitive functions. Some defects in ST3GAL3 result in mental retardation, autosomal recessive 12 (MRT12; MIM:611090), a disorder characterised by below average general intellectual function and impaired adaptive behaviour (Najmabadi et al. 2007, Hu et al. 2011). Another defect of ST3GAL3 can cause early infantile epileptic encephalopathy-15 (EIEE15: MIM:615006), resulting in severe mental retardation (Edvardson et al. 2012).
References, PMID: 21907012, 17120046, 23252400

Parent pathway: Diseases associated with glycosaminoglycan metabolism

Steps:

Reaction 1: Defective ST3GAL3 does not transfer SA to keratan
Failed reaction: it does not take place, and no products form. Normal inputs: Keratan(3)-PG + CMP-Neu5Ac
Takes place in: Golgi lumen
Defective catalyst: ST3GAL3 mutants [Golgi membrane], lacking its normal beta-galactoside (CMP) alpha-2,3-sialyltransferase activity (EC 2.4.3.4)
CMP-N-acetylneuraminate-beta-1,4-galactoside alpha-2,3-sialyltransferase (ST3GAL3) mediates the transfer of sialic acid from CMP-sialic acid to galactose-containing glycoproteins and forms the sialyl Lewis, an epitope on proteins which are required for attaining and/or maintaining higher cognitive functions. Some defects in ST3GAL3 result in mental retardation, autosomal recessive 12 (MRT12; MIM:611090), a disorder characterised by below average general intellectual function and impaired adaptative behaviour. Another defect of ST3GAL3 can cause early infantile epileptic encephalopathy-15 (EIEE15: MIM:615006), resulting in severe mental retardation.
In two ST3GAL3 homozygous mutations causing MRT12, A13D and D370Y, most of the mutant protein was improperly localized to the endoplasmic reticulum. This prevented the protein from interacting with its substrates in the Golgi, resulting in a loss of function and loss of the sialyl Lewis, an epitope important for higher cognative functions (Najmabadi et al. 2007, Hu et al. 2011). Another homozygous mutation, A320P, causing EIEE15, functional expression studies showed a 75% reduction in the secretion of the mutant protein and no detectable enzymatic activity (Edvardson et al. 2012). This mutation affects the highly conserved sialyl motif S, which is crucial for binding both donor and acceptor substrates.
Where:
  Keratan(3)-PG = any of Keratan(3)-ACAN, Keratan(3)-FMOD, Keratan(3)-KERA, Keratan(3)-LUM, Keratan(3)-OGN, Keratan(3)-OMD, Keratan(3)-PRELP
  Keratan(3)-ACAN: with N4-(N-acetylamino)glucosyl-L-asparagine
  Keratan(3)-FMOD: with N4-(N-acetylamino)glucosyl-L-asparagine
  Keratan(3)-KERA: with N4-(N-acetylamino)glucosyl-L-asparagine
  Keratan(3)-LUM: with N4-(N-acetylamino)glucosyl-L-asparagine
  Keratan(3)-OGN: with N4-(N-acetylamino)glucosyl-L-asparagine
  Keratan(3)-OMD: with N4-(N-acetylamino)glucosyl-L-asparagine
  Keratan(3)-PRELP: with N4-(N-acetylamino)glucosyl-L-asparagine
  CMP-Neu5Ac = CMP-N-acetyl-beta-neuraminate(2-)
  ST3GAL3 mutants = any of ST3GAL3 A13D, ST3GAL3 D370Y, ST3GAL3 A320P
References, PMID: 21907012, 17120046, 23252400

Members (8): ACAN, FMOD, KERA, LUM, OGN, OMD, PRELP, ST3GAL3